Pathway: peptidoglycan biosynthesis
Organism: Lactobacillus gasseri (strain ATCC 33323 / DSM 20243 / BCRC 14619 / CIP 102991 / JCM 1131 / KCTC 3163 / NCIMB 11718 / NCTC 13722 / AM63)

Class: Cell wall biogenesis

Member: D-alanine--D-alanine ligase, gene ddl (LGAS_0107), UniProt Q046V3, EC 6.3.2.4
  2 D-alanine + ATP = D-alanyl-D-alanine + ADP + phosphate + H(+) [RHEA:11224]
  Cofactors: Mg(2+), Mn(2+)
  Location: Cytoplasm
  Evidence for the pathway: by sequence model
Member: Phospho-N-acetylmuramoyl-pentapeptide-transferase, gene mraY (LGAS_1206), UniProt Q042P7, EC 2.7.8.13
  UDP-N-acetyl-alpha-D-muramoyl-L-alanyl-gamma-D-glutamyl-L-lysyl-D-alanyl-D-alanine + di-trans,octa-cis-undecaprenyl phosphate = Mur2Ac(oyl-L-Ala-gamma-D-Glu-L-Lys-D-Ala-D-Ala)-di-trans,octa-cis-undecaprenyl diphosphate + UMP [RHEA:21920]
  Cofactors: Mg(2+)
  Location: Cell membrane; Multi-pass membrane protein
  Evidence for the pathway: by sequence model
Member: UDP-N-acetylenolpyruvoylglucosamine reductase, gene murB (LGAS_1293), UniProt Q042G6, EC 1.3.1.98
  UDP-N-acetyl-alpha-D-muramate + NADP(+) = UDP-N-acetyl-3-O-(1-carboxyvinyl)-alpha-D-glucosamine + NADPH + H(+) [RHEA:12248]
  Cofactors: FAD
  Location: Cytoplasm
  Evidence for the pathway: by sequence model
Member: UDP-N-acetylmuramate--L-alanine ligase, gene murC (LGAS_1427), UniProt Q041T4, EC 6.3.2.8
  UDP-N-acetyl-alpha-D-muramate + L-alanine + ATP = UDP-N-acetyl-alpha-D-muramoyl-L-alanine + ADP + phosphate + H(+) [RHEA:23372]
  Location: Cytoplasm
  Function: Cell wall formation.
  Evidence for the pathway: by sequence model
Member: UDP-N-acetylmuramoylalanine--D-glutamate ligase, gene murD (LGAS_1205), UniProt Q042P8, EC 6.3.2.9
  UDP-N-acetyl-alpha-D-muramoyl-L-alanine + D-glutamate + ATP = UDP-N-acetyl-alpha-D-muramoyl-L-alanyl-D-glutamate + ADP + phosphate + H(+) [RHEA:16429]
  Location: Cytoplasm
  Function: Cell wall formation. Catalyzes the addition of glutamate to the nucleotide precursor UDP-N-acetylmuramoyl-L-alanine (UMA).
  Evidence for the pathway: by sequence model
Member: UDP-N-acetylglucosamine--N-acetylmuramyl-(pentapeptide) pyrophosphoryl-undecaprenol N-acetylglucosamine transferase, gene murG (LGAS_1204), UniProt Q042P9, EC 2.4.1.227
  Mur2Ac(oyl-L-Ala-gamma-D-Glu-L-Lys-D-Ala-D-Ala)-di-trans,octa-cis-undecaprenyl diphosphate + UDP-N-acetyl-alpha-D-glucosamine = beta-D-GlcNAc-(1->4)-Mur2Ac(oyl-L-Ala-gamma-D-Glu-L-Lys-D-Ala-D-Ala)-di-trans,octa-cis-undecaprenyl diphosphate + UDP + H(+) [RHEA:23192]
  Location: Cell membrane; Peripheral membrane protein; Cytoplasmic side
  Evidence for the pathway: by sequence model
